cellulose degradation locus of Ruminiclostridium papyrosolvens (PUL0083)
============================================================

Experimentally studied polysaccharide utilization locus (dbCAN-PUL).
Substrate: cellulose
Direction: degradation
Organism: Ruminiclostridium papyrosolvens
Genome: ACXX02000019.1, 49158-73811
Loci: cpap_0250-0261 
Evidence: label-free quantitative proteomics, functional enrichment analysis, enzyme activity assay
PMID: 31338125
CAZyme families: CBM3|cohesin|cohesin|cohesin|cohesin|cohesin|cohesin,CBM4|GH9,GH48,GH5_1,GH5_17,GH5_7,GH8,GH9,GH9|CBM3
Paper: Secretomic analyses of Ruminiclostridium papyrosolvens reveal its enzymatic basis for lignocellulose degradation. 31338125, Biotechnol Biofuels. 2019 Jul 15;12:183. doi: 10.1186/s13068-019-1522-8. eCollection 2019.

BACKGROUND: Efficient biotechnological conversion of lignocellulosic biomass to valuable products, such as transportation biofuels, is ecologically attractive, yet requires substantially improved mechanistic understanding and optimization to become economically feasible. Cellulolytic clostridia, such as Ruminiclostridium papyrosolvens (previously Clostridium papyrosolvens), produce a wide variety of carbohydrate-active enzymes (CAZymes) including extracellular multienzyme complexes-cellulosomes with different specificities for enhanced cellulosic biomass degradation. Identification of the secretory components, especially CAZymes, during bacterial growth on lignocellulose and their influence on bacterial catalytic capabilities provide insight into construction of potent cellulase systems of cell factories tuned or optimized for the targeted substrate by matching the type and abundance of enzymes and corresponding transporters. RESULTS: In this study, we firstly predicted a total of 174 putative CAZymes from the genome of R. papyrosolvens, including 74 cellulosomal components. To explore profile of secreted proteins involved in lignocellulose degradation, we compared the secretomes of R. papyrosolvens grown on different substrates using label-free quantitative proteomics. CAZymes, extracellular solute-binding proteins (SBPs) of transport systems and proteins involved in spore formation were enriched in the secretome of corn stover for lignocellulose degradation. Furthermore, compared with free CAZymes, complex CAZymes (cellulosomal components) had larger fluctuations in variety and abundance of enzymes among four carbon sources. In particular, cellulosomal proteins encoded by the cip-cel operon and the xyl-doc gene cluster had the highest abundance with corn stover as substrate. Analysis of differential expression of CAZymes revealed a substrate-dependent secretion pattern of CAZymes, which was consistent with their catalytic activity from each secretome determined on different cellulosic substrates. The results suggest that the expression of CAZymes is regulated by the type of substrate in the growth medium. CONCLUSIONS: In the present study, our results demonstrated the complexity of the lignocellulose degradation systems of R. papyrosolvens and showed the potency of its biomass degradation activity. Differential proteomic analyses and activity assays of CAZymes secreted by R. papyrosolvens suggested a distinct environment-sensing strategy for cellulose utilization in which R. papyrosolvens modulated the composition of the CAZymes, especially cellulosome, according to the degradation state of its natural substrate.

Genes in order:

Cpap_0250, 1-4290 (+): CAZyme, CBM3 + cohesin + cohesin + cohesin + cohesin + cohesin + cohesin
Cpap_0251, 4405-6570 (+): CAZyme, GH48
Cpap_0252, 6705-8087 (+): CAZyme, GH8
Cpap_0253, 8142-10319 (+): CAZyme, GH9 + CBM3
Cpap_0254, 10415-13072 (+): CAZyme, CBM4 + GH9
Cpap_0255, 13236-13910 (+): cellulosome anchoring protein cohesin region
Cpap_0256, 13937-16150 (+): CAZyme, GH9
Cpap_0257, 16294-18567 (+): CAZyme, GH9 + CBM3
Cpap_0258, 18606-19880 (+): CAZyme, GH5_17
Cpap_0259, 20012-21544 (+): CAZyme, GH9
Cpap_0260, 21659-23026 (+): CAZyme, GH5_7
Cpap_0261, 23053-24654 (+): CAZyme, GH5_1